salmochelin degradation

Organisms with evidence: Escherichia coli CFT073
Source: MetaCyc

Identifier: PWY-8022
Pathway class: Secondary Metabolite Degradation
Expected taxonomic range: Bacteria

Reaction steps:
1. iron(III)-[diglucosyl-enterobactin] complex + H2O => iron(III)-[salmochelin S2] complex + H+ (EC 3.1.1.109; RXN-20021)
   enzyme: ferric–diglucosyl-enterobactin complex esterase [Escherichia coli CFT073], encoded by iroD (c1252)
2. iron(III)-[salmochelin S2] complex + H2O + H+ => iron(III)-[diglucosyl-(2,3-dihydroxybenzoylserine)2] complex + N-(2,3-dihydroxybenzoyl)-L-serine (EC 3.1.1.109; RXN-20011)
   enzyme: ferric-[salmochelin S2] complex esterase [Escherichia coli CFT073], encoded by iroD (c1252)
3. iron(III)-[diglucosyl-(2,3-dihydroxybenzoylserine)2] complex + H2O + H+ => iron(III)-[salmochelin SX] complex + salmochelin SX (EC 3.1.1.109; RXN-20012)
   enzyme: ferric-[diglucosyl-(2,3-dihydroxybenzoylserine)2] complex esterase [Escherichia coli CFT073], encoded by iroD (c1252)
4. iron(III)-[monoglucosyl-enterobactin] complex + H2O => iron(III)-[monoglucosyl-(2,3-dihydroxybenzoylserine)3] complex + H+ (EC 3.1.1.109; RXN-20022)
   enzyme: ferric-[monoglucosyl-enterobactin] complex esterase [Escherichia coli CFT073], encoded by iroD (c1252)
5. iron(III)-[monoglucosyl-(2,3-dihydroxybenzoylserine)3] complex + H2O + H+ => iron(III)-[salmochelin S1] complex + N-(2,3-dihydroxybenzoyl)-L-serine (EC 3.1.1.109; RXN-20008)
   enzyme: ferric-[monoglucosyl-(2,3-dihydroxybenzoylserine)3] complex esterase [Escherichia coli CFT073], encoded by iroD (c1252)
6. iron(III)-[salmochelin S2] complex + H2O + H+ => iron(III)-[salmochelin S1] complex + salmochelin SX (EC 3.1.1.109; RXN-20010)
   enzyme: ferric-[salmochelin S2] complex esterase [Escherichia coli CFT073], encoded by iroD (c1252)
   follows step 1

Genes (1): iroD
